Relations of Homo sapiens FER in Comparative Toxicogenomics Database, through Pathway Commons
Gene-to-gene relations here were derived automatically, often by joining two papers through a shared chemical. They need not mean that one gene acts on the other.

FER has its expression controlled by NOG [PMID 27188386]; PPARA [PMID 19710929].
FER has its state changed by ABCB1 [PMID 25728017, 28903495]; ALAD [PMID 16341691, 19515364, 20510440, 28903495, 30025905, 30081045]; ALDH2 [PMID 28212632, 28903495]; AQP7 [PMID 11972053, 32406909]; AQP9 [PMID 11972053, 19341753, 32406909]; AS3MT [PMID 28537708, 32406909]; BACH1 [PMID 28903495, 36096218]; CTSL [PMID 23968587, 32406909]; GCLM [PMID 25728017, 28903495]; GSTO1 [PMID 16930657, 32406909]; GSTT1 [PMID 25728017, 28903495]; HECTD4 [PMID 28212632, 28903495]; MT2A [PMID 22005883, 28903495]; MYL2 [PMID 28212632, 28903495]; PNP [PMID 12928150, 19248796, 32406909]; SLC11A2 [PMID 25483413, 28903495]; SLC4A7 [PMID 17687451, 28903495]; SLCO1B1 [PMID 16479312, 32406909]; STIM1 [PMID 24953315, 28903495]; TRPC1 [PMID 24953315, 28903495]; VDR [PMID 19515364, 20692022, 23433214, 28903495].
FER is affected by (-)-epigallocatechin 3-gallate [PMID 22079256]; Arsenic [PMID 25304211]; Arsenic Trioxide [PMID 29633893]; FR900359 [PMID 37730182]; N(alpha)-methyl-L-tryptophan [PMID 31054353]; O-methyleugenol [PMID 32234424]; Resveratrol [PMID 23557933]; acetylsalicylic acid [PMID 15456535]; aflatoxin B1 [PMID 27153756, 30157460]; aristolochic acid A [PMID 33212167]; arsenite(3-) [PMID 32406909]; benzo[a]pyrene [PMID 20106945, 21714911, 21715664, 26238291, 27901495]; bisphenol A [PMID 31601247, 33670352]; cadmium dichloride [PMID 21457566]; caffeine [PMID 35688186]; carbamazepine [PMID 24752500]; cisplatin [PMID 27392435]; cyclosporin A [PMID 25562108]; diclofenac [PMID 24752500]; dicrotophos [PMID 28302478]; dimethylarsinous acid [PMID 23487506]; dorsomorphin [PMID 27188386]; fulvestrant [PMID 31601247]; lead(0) [PMID 28903495]; methyl methanesulfonate [PMID 23649840].
FER is affected by methylmercury chloride [PMID 28001369]; phenylmercury acetate [PMID 26272509, 27188386]; pirinixic acid [PMID 19710929]; potassium chromate [PMID 22079256]; sunitinib [PMID 31533062]; thimerosal [PMID 27188386]; trichostatin A [PMID 26272509, 27188386]; valproic acid [PMID 23179753, 24383497, 24935251, 25979313, 26272509, 27188386 and 1 more].
FER is in a complex with G3BP1.